A compound

Properties
  Formula: C18H17FO2S
  Exact mass: 316.0933
  Mol weight: 316.3898

This compound is SC-57666.
KEGG compound C11706

Cross-references
  PubChem: 13871
  ChEBI: 8982
  NIKKAJI: J630.955K
